# Vcp-Ufd1-Npl4-IP3 receptor complex
Organism: Rattus norvegicus
Source: CORUM 5.0

Subunits:
1. Itpr1
2. Nploc4
3. Ufd1
4. Vcp